Organism: Homo sapiens
Source: HPA subcellular, additional location

Members (2):
MATCAP2, PARD6A

Category: Cell Junctions;Cytosol;Plasma membrane